MetaCyc pathway class: UDP-N-Acetylmuramoyl-Pentapeptide Biosynthesis

ModelSEED biochemistry holds 16 reactions in this class.

Broader classes: Cell Wall Biosynthesis; Cell Structure Biosynthesis

Pathways whose reactions all fall in this class (3):
- UDP-N-acetylmuramoyl-pentapeptide biosynthesis I (meso-diaminopimelate containing) (10 reactions)
- UDP-N-acetylmuramoyl-pentapeptide biosynthesis II (lysine-containing) (11 reactions)
- UDP-N-acetylmuramoyl-pentapeptide biosynthesis III (meso-diaminopimelate containing) (9 reactions)